nitroaspirin
Mus musculus, Comparative Toxicogenomics Database, MeSH C102148

Nitroaspirin results in decreased expression of mRNA:
- Casp3 (PMID 15345513)

Nitroaspirin results in increased activity of protein:
- Nqo1 (PMID 17975886)

Interactions in context:
- nitroaspirin inhibits the reaction [Aspirin results in decreased expression of VEGFA] (PMID 15345513)
